An enzyme

## Reaction
* (1) mugineic acid + 2-oxoglutarate + O2 = 3-epihydroxymugineic acid + succinate + CO2
* (2) 2'-deoxymugineic acid + 2-oxoglutarate + O2 = 3-epihydroxy-2'-deoxymugineic acid + succinate + CO2

## Reactions in KEGG
* Mugineic acid + 2-Oxoglutarate + Oxygen <=> 3-Epihydroxymugineic acid + Succinate + CO2 (R07186)
* 2'-Deoxymugineic acid + 2-Oxoglutarate + Oxygen <=> 3-Epihydroxy-2'-deoxymugineic acid + Succinate + CO2 (R07187)

## Substrates
* mugineic acid; 2-oxoglutarate; O2; 2'-deoxymugineic acid

## Products
* 3-epihydroxymugineic acid; succinate; CO2; 3-epihydroxy-2'-deoxymugineic acid

## Pathways
* Biosynthesis of various plant secondary metabolites (map00999)
* Metabolic pathways (map01100)
* Biosynthesis of secondary metabolites (map01110)

The enzyme described above: mugineic-acid 3-dioxygenase
EC 1.14.11.25
Class: Oxidoreductases > Acting on paired donors, with incorporation or reduction of molecular oxygen > With 2-oxoglutarate as one donor, and incorporation of one atom of oxygen into each donor
Systematic name: mugineic acid,2-oxoglutarate:oxygen oxidoreductase (3-hydroxylating)
Also called: IDS2

## Comment
* Requires iron(II).

## Orthologs
* 2'-deoxymugineic-acid 2'-dioxygenase / mugineic-acid 3-dioxygenase (IDS3_2, K18054)

## History
* EC 1.14.11.25 created 2005

## References
* Nakanishi H et al. Two dioxygenase genes, Ids3 and Ids2, from Hordeum vulgare are involved in the biosynthesis of mugineic acid family phytosiderophores. Plant Mol Biol 44:199-207 (2000) PMID:11117263
* Okumura N et al. A dioxygenase gene (Ids2) expressed under iron deficiency conditions in the roots of Hordeum vulgare. Plant Mol Biol 25:705-19 (1994) PMID:8061321
